Action of the cholera toxin
Virulence Regulation and Innate Host Response in the Pathogenicity of Vibrio cholerae. Thandavarayan Ramamurthy, et al. Front Cell Infect Microbiol. 2020;10:572096. PMC7554612, F1

Mechanism of action of the cholera toxin. CT binds to the ganglioside receptor on the host epithelial cells, triggers endocytosis of the holotoxin. The internalized CT moves from the endosomes to the Golgi complex and endoplasmic reticulum (ER). The catalytic CT-A1 polypeptide transfers from the ER to the cytosol by retro-translocation through the action of the ER-linked degradation pathway to activate the Gsα subunit of guanine nucleotide-binding regulatory (Gαs) protein. Activation of Gαs-protein leads to increased adenylate cyclase (AC) activity, which cleaves ATP to cyclic adenosine monophosphate (cAMP) and subsequently activates protein kinase-A (PKA). Activation of PKA inhibits NaCl absorption through Na+/H+ exchanger (NHE transporters) and phosphorylate the cystic fibrosis transmembrane conductance regulator (CFTR) chloride channel proteins, which leads to ATP-mediated efflux of chloride ions and induce secretion of , Na+, K+, and H2O. Loss of chloride ions induces massive fluid secretion in the small intestine, deposing the resorptive ability of the large intestine, which results in severe watery diarrhea.
